3'-O-methyltricetin + S-adenosyl-L-methionine = 3',5'-di-O-methyltricetin + S-adenosyl-L-homocysteine + H(+)
Rhea reaction RHEA:27497

Left side:
- 3'-O-methyltricetin [3'-O-methyltricetin(1−)]: CHEBI:60014; formula C16H11O7, charge -1; SMILES COc1cc(-c2cc(=O)c3c(O)cc([O-])cc3o2)cc(O)c1O
- S-adenosyl-L-methionine [S-adenosyl-L-methionine zwitterion]: CHEBI:59789; formula C15H23N6O5S, charge 1; SMILES C[S+](CC[C@H]([NH3+])C(=O)[O-])C[C@H]1O[C@@H](n2cnc3c(N)ncnc32)[C@H](O)[C@@H]1O
Right side:
- 3',5'-di-O-methyltricetin [3',5'-di-O-methyltricetin(1−)]: CHEBI:60016; formula C17H13O7, charge -1; SMILES COc1cc(-c2cc(=O)c3c(O)cc([O-])cc3o2)cc(OC)c1O
- S-adenosyl-L-homocysteine [S-adenosyl-L-homocysteine zwitterion]: CHEBI:57856; formula C14H20N6O5S, charge 0; SMILES Nc1ncnc2c1ncn2[C@@H]1O[C@H](CSCC[C@H]([NH3+])C(=O)[O-])[C@@H](O)[C@H]1O
- H(+) [hydron]: CHEBI:15378; formula H, charge 1; SMILES [H+]
Reaction SMILES (left to right): COC1=CC(C2=CC(=O)C3=C(O)C=C([O-])C=C3O2)=CC(O)=C1O.C[S+](CC[C@H]([NH3+])C(=O)[O-])C[C@H]1O[C@@H](N2C=NC3=C2N=CN=C3N)[C@H](O)[C@@H]1O>>COC1=CC(C2=CC(=O)C3=C(O)C=C([O-])C=C3O2)=CC(OC)=C1O.NC1=NC=NC2=C1N=CN2[C@@H]1O[C@H](CSCC[C@H]([NH3+])C(=O)[O-])[C@@H](O)[C@H]1O.[H+]
Status: approved, chemically balanced.
Cross-references: MetaCyc RXN-11583; KEGG R09613
Comment: RHEA:27497 part of RHEA:32347 RHEA:27497 part of RHEA:32351

Literature: PMID:18397325, PMID:16730127, PMID:19211254
